GABA receptor signaling
Homo sapiens pathway, WikiPathways WP4159
Classified as: glial cell; calcium channel blocker drug pathway; gamma-aminobutyric acid signaling pathway; neuron; signaling pathway; neurotransmitter metabolic pathway; benzodiazepine pharmacodynamics pathway; synaptic vesicle exocytosis - neurotransmitter release pathway; GABAergic neuron

GABA is the main inhibitory neurotransmitter in the mammalian CNS. It is synthesized from glutamate by the enzyme L-glutamic acid decarboxylase. The GABA transporter GAT, located in the plasma membrane of nerve terminals and glial cells, plays an important role in the termination of synaptic transmission. GABA enters the cell via GAT and is then converted to gamma hydroxybutarate or succinate, the latter eventually entering the citrate cycle.

There are three GABA receptors: GABA(A), GABA(B) and GABA(C) receptor. GABA(A) and GABA(C) receptors belong to the family of transmitter-gated ion channels while GABA(B) receptor is a G protein coupled receptor which is activated by baclofen. GABA(A) receptors are hetero-oligomeric Cl⁻ channels that are modulated by barbiturates and benzodiazepines. GABA(A)R-associated protein (GABARAP) is localized in the golgi and plays a role in intracellular GABA (A) receptor transport via its ability to interact with N-ethylmaleimide-sensitive factor (NSF) and gephyrin (GPHN). Surface receptor number is important since it is a determinant of inhibitory synapse strength. It is controlled by removal of receptors from the membrane by interaction with the clathrin adaptor AP2 followed by recruitment into clathrin-coated pits. GABA(A) receptors can then be targeted for proteasomal degradation.

Proteins on this pathway have targeted assays available via the CPTAC Assay Portal.

Steps of the pathway (the order is not curated; it follows the arrows of the diagram):
1. ABAT drives transcription or translation of ABAT
2. ALDH9A1 drives transcription or translation of ALDH4 (ALDH9A1)
3. L-glutamate => GABA (catalysed by (GAD1, GAD2))
4. GABA => Succinic semialdehyde (catalysed by ABAT)
5. Succinic semialdehyde => Gamma-hydroxybutyrate (catalysed by ALDH4 (ALDH9A1))
6. Succinic semialdehyde => Succinate
7. Succinate -> [Citrate cycle] (dashed line)
8. SLC6A11 drives transcription or translation of GAT3 (SLC6A11)
9. GAT3 (SLC6A11) -> GABA
10. SLC32A1 drives transcription or translation of VIAAT (SLC32A1)
11. VIAAT (SLC32A1) -> GABA [vesicle]
12. GABA [vesicle] -> GABA
13. GABA -> GABA-B receptor (GABBR1)
14. GABA -> GAT3 (SLC6A11)
15. GABA -> GAT1 (SLC6A1)
16. GABA -> (GABA-B-receptor (sub.1) (GABBR1), GABA-B-receptor (sub.2) (GABBR2))
17. GABA-B receptor (GABBR1) -> Calcium influx
18. GABA-B receptor (GABBR1) -> Release of GABA
19. GAT1 (SLC6A1) -> GABA
20. GABA -> VIAAT (SLC32A1)
21. (GABA-B-receptor (sub.1) (GABBR1), GABA-B-receptor (sub.2) (GABBR2)) -| Adenylate cyclase
22. (GABA-B-receptor (sub.1) (GABBR1), GABA-B-receptor (sub.2) (GABBR2)) stimulates (G-protein (large Heterotrimeric), G-protein (small monomeric Small GTPase))
23. (G-protein (large Heterotrimeric), G-protein (small monomeric Small GTPase)) -| Ca2+ channel
24. (G-protein (large Heterotrimeric), G-protein (small monomeric Small GTPase)) stimulates K+ channel
25. Baclofen -> (GABA-B-receptor (sub.1) (GABBR1), GABA-B-receptor (sub.2) (GABBR2))
26. Cl⁻ -> GABA-A receptor
27. GABA-A receptor -> Cl⁻
28. GABA -> GABA-A receptor
29. Benzodiazepines -> GABA-A receptor
30. Barbiturates -> GABA-A receptor
31. GABA-A receptor [golgi apparatus] stimulates GABA-A receptor [vesicle]
32. GABA-A receptor [golgi apparatus] stimulates GABARAP
33. GABA-A receptor [golgi apparatus] stimulates NSF
34. GABA-A receptor [vesicle] stimulates GABA-A receptor
35. GABA-A receptor [vesicle] stimulates GABARAP
36. GABA-A receptor [vesicle] stimulates NSF
37. GABA-A receptor [vesicle] stimulates UBQLN1
38. GABA-A receptor [vesicle] stimulates GPHN
39. GABA-A receptor stimulates GABA-A receptor
40. GABA-A receptor stimulates GPHN
41. GABA-A receptor stimulates GABARAP
42. GABA-A receptor stimulates AP2
43. GABA-A receptor stimulates DNM1
44. GABA-A receptor stimulates GABA-A receptor [vesicle]
45. GPHN stimulates GABARAP
46. GABARAP stimulates GPHN
47. GABARAP stimulates NSF
48. NSF stimulates GABARAP
49. GABA-A receptor [vesicle] modifies Ub; GABA-A receptor (promoted by Ub)

Gene products (31): GABRG2, GAD1, GPHN, GAD2, GABRD, SLC6A11, ALDH9A1, AP2S1, AP2M1, AP2B1, AP2A2, ABAT, GABRG3, GABRB3, SLC32A1, GABRA1, GABRG1, GABRB1, GABBR1, GABRQ, GABRP, GABRE, SLC6A1, GABRB2, AP2A1, GABBR2, GABRA3, GABRA5, GABRA2, GABRA4, GABRA6

Small molecules: Baclofen, Calcium influx, Succinate, Gamma-hydroxybutyrate, Succinic semialdehyde, GABA, L-glutamate, Benzodiazepines, Barbiturates, Cl⁻, Release of GABA

Linked pathways: Citrate cycle
Diagram labels: Legend; Glial cell; Synaptic vesicle; Presynaptic neuron; Nerve terminal; Synapse; Extracellular space; Postsynaptic neuron; Cytoplasm; clathrin-coated pit; GABA-A receptor; AP2; Clathrin-coated vesicle; Golgi apparatus
Notes on components:
- G-protein (large Heterotrimeric): guanine nucleotide-binding proteins
- G-protein (small monomeric Small GTPase): guanine nucleotide-binding proteins
- ALDH4 (ALDH9A1): 4-trimethylaminobutyraldehyde dehydrogenase
- ABAT: 4-Aminobutyrate aminotransferase
- VIAAT (SLC32A1): Vesicular inhibitory amino acid transporter